Reaction: 2 oxidized [2Fe-2S]-[ferredoxin] (MNXM1089881) + 3,8'-biflaviolin (MNXM1369807) + 2 H2O (WATER) = 2 reduced [2Fe-2S]-[ferredoxin] (MNXM1089882) + 2 flaviolin (MNXM1372540) + O2 (MNXM735438)
Not balanced or not checked.
Compounds:
- oxidized [2Fe-2S]-[ferredoxin] (MNXM1089881; rheaG:10000)
- 3,8'-biflaviolin (MNXM1369807; chebi:77840), C20H7O10, charge -3, SMILES O=C1C=C([O-])C(=O)C2=C(C3=C([O-])C(=O)C4=CC(O)=CC(O)=C4C3=O)C([O-])=CC(O)=C12
- H2O (WATER; mnx:WATER), H2O, charge 0, SMILES [H]O[H]
- reduced [2Fe-2S]-[ferredoxin] (MNXM1089882; rheaG:10001)
- flaviolin (MNXM1372540; chebi:58696), C10H5O5, charge -1, SMILES O=C1C=C([O-])C(=O)C2=C1C(O)=CC(O)=C2
- O2 (MNXM735438; chebi:15379), O2, charge 0, SMILES O=O

The same reaction in each source database:
- Rhea: 2 flaviolin + 2 reduced [2Fe-2S]-[ferredoxin] + O2 + H(+) = 3,8'-biflaviolin + 2 oxidized [2Fe-2S]-[ferredoxin] + 2 H2O

Names: biflaviolin synthase
EC numbers: 1.14.19.69 (biflaviolin synthase)
Source identifiers: Rhea 26035
MetaNetX MNXR166449
